5,6-Dihydrouracil
KEGG compound C00429
Also called: Dihydro-2,4(1H,3H)-pyrimidinedione; Dihydrouracile; Dihydrouracil; 5,6-Dihydro-2,4-dihydroxypyrimidine; Hydrouracil; 2,4-Dioxotetrahydropyrimidine

Properties:
Formula: C4H6N2O2
Exact mass: 114.0429
Mol weight: 114.10

Reactions:
5,6-Dihydrouracil + Oxygen <=> Uracil + Hydrogen peroxide (R00975, EC 1.3.3.7)
5,6-Dihydrouracil + NAD+ <=> Uracil + NADH + H+ (R00977, EC 1.3.1.1)
5,6-Dihydrouracil + NADP+ <=> Uracil + NADPH + H+ (R00978, EC 1.3.1.2)
5,6-Dihydrouracil + H2O <=> 3-Ureidopropionate (R02269, EC 3.5.2.2)
2,4-Dioxotetrahydropyrimidine D-ribonucleotide + Diphosphate <=> 5,6-Dihydrouracil + 5-Phospho-alpha-D-ribose 1-diphosphate (R04346, EC 2.4.2.20)

Pathways:
Pyrimidine metabolism (map00240)
beta-Alanine metabolism (map00410)
Pantothenate and CoA biosynthesis (map00770)
Metabolic pathways (map01100)

Modules:
Pyrimidine degradation, uracil => beta-alanine, thymine => 3-aminoisobutanoate (M00046)

Cross-references:
CAS: 504-07-4
PubChem: 3718
ChEBI: 15901
PDB-CCD: DUC[PDBj]
J-GLOBAL: J11.667J
